Regulated entity: MYOM2
Type: protein
Organism: Homo sapiens
Identifier: P54296
Protein name: Myomesin-2

Curated causal relations that act on it:
PRKACA (cAMP-dependent protein kinase catalytic subunit alpha) down-regulates MYOM2 by phosphorylation at Ser76 (RVCAKRVsTQEDEEQ).
  Evidence (PMID 9529381; Homo sapiens, muscle): This binding is regulated in vitro by phosphorylation of a single serine residue (ser76) in the immediately adjacent amino-terminal domain mp1. M-protein phosphorylation by camp-dependent kinase a inhibits binding to myosin lmm.